linc-tr (ZFIN:ZDB-LINCRNAG-180305-1)
Organism: Danio rerio
Type: Gene Ontology causal activity model

Annotated activities:
- ZDB-LINCRNAG-180305-1 acts causally upstream of or within neutrophil differentiation [mutant phenotype: PMID 24496182]